Relations of Homo sapiens MIR938 in Comparative Toxicogenomics Database, through Pathway Commons

MIR938 is affected by Silver [PMID 24974767].